ERBIN
Type: protein
Organism: Homo sapiens
Identifier: Q96RT1
Protein name: Erbin

Curated causal relations that act on it:
1. ARVCF (Splicing regulator ARVCF) up-regulates the activity of ERBIN by binding.
  Evidence (PMID 11821434; Homo sapiens, neuron): We characterized the interactions between the Erbin PDZ domain and both ARVCF and δ-catenin in vitro and in vivo. endogenous δ-catenin and Erbin co-localized in and co-immunoprecipitated from neurons. These results suggest that δ-catenin and ARVCF may function to mediate the association of Erbin with the junctional cadherin-catenin complex.
2. CTNND2 (Catenin delta-2) up-regulates the activity of ERBIN by binding.
  Evidence (PMID 11821434; Homo sapiens, neuron): We characterized the interactions between the Erbin PDZ domain and both ARVCF and δ-catenin in vitro and in vivo. endogenous δ-catenin and Erbin co-localized in and co-immunoprecipitated from neurons. These results suggest that δ-catenin and ARVCF may function to mediate the association of Erbin with the junctional cadherin-catenin complex.